Organism: Brassica rapa subsp. pekinensis (Chinese cabbage) (Brassica pekinensis)

Member: L-ascorbate oxidase, gene AO, UniProt M4DUF2, EC 1.10.3.3
  4 L-ascorbate + O2 = 4 monodehydro-L-ascorbate radical + 2 H2O [RHEA:30243]
  Cofactors: Cu cation
  Location: Secreted
  Evidence for the pathway: by similarity

Pathway: L-ascorbate degradation (cofactor degradation) in Brassica rapa subsp. pekinensis (Chinese cabbage) (Brassica pekinensis).
